Organism: Homo sapiens
Source: HGNC, mainclass

Members (31):
1. DIRAS1, DIRAS2, DIRAS3, ERAS, HRAS, KRAS, MRAS, NKIRAS1, NKIRAS2, NRAS, RALA, RALB, RAP1A, RAP1B, RAP2A, RAP2B, RAP2C, RASD2, RASL10A, RASL10B, RASL11A, RASL11B, RASL12, RERG, RERGL, RHEB, RHEBL1, RIT1, RIT2, RRAS, RRAS2

Category: RAS type GTPase family